NDP-26-dideoxy-D-threo-4-hexulose (cpd27647) in ModelSEED biochemistry

formula C11H16O12P2R2, charge -2; SMILES *[C@@H]1[C@H](O)[C@@H](COP(=O)([O-])OP(=O)([O-])O[C@@H]2CC(=O)C(O)[C@@H](C)O2)O[C@H]1*

Synonyms: an NDP-2,6-dideoxy-D-threo-4-hexulose

MetaCyc NDP-26-dideoxy-D-threo-4-hexulose

Consumed in:
- NADP + NDP-26-dideoxy-D-threo-4-hexulose <=> NADPH + H+ + NDP-4-dehydro-26-dideoxy-D-glucose (rxn22297, EC 1.1.1.-)
- NDP-26-dideoxy-D-threo-4-hexulose <=> NDP-26-dideoxy-L-erythro-4-hexulose (rxn22298, EC 5.3.1.-)